Reaction: NADP(+) + Neurosporene + 2 H2O = Zeta-Carotene + O2 + NADPH
Not balanced or not checked.

The same reaction in each source database:
- BiGG: 2 H2O H2O + Nicotinamide adenine dinucleotide phosphate + Neurosporene = H+ + Nicotinamide adenine dinucleotide phosphate - reduced + O2 O2 + Zeta-Carotene

Names: Zeta-carotene desaturase

Source identifiers: BiGG ZCAROTDH1
MetaNetX MNXR105274
